Category: Nanovesicles
Organism: Homo sapiens
Source: Vesiclepedia, vesicle

Members (1282):
1. 2, A1BG, A2M, AARS1, ABCB1, ABCC1, ABCE1, ABHD14B, ABI1, ABI3BP, ACAT2, ACE, ACHE, ACLY, ACOT7, ACP1, ACP2, ACP3, ACSL4, ACTB, ACTC1, ACTN1, ACTN2, ACTN4, ACTR1A, ACTR2, ACTR3, ACY1, ADAM10, ADD1, ADD2, ADD3, ADGRE5, ADGRL2, ADH5, ADSL, AGO2, AGPAT1, AGT, AHCY, AHNAK, AHSG, AIMP2, AK1, AKAP12, AKR1A1, AKR1B1, AKR1C1, AKR1C4, AKR1E2
2. ALAD, ALB, ALCAM, ALDH16A1, ALDH1A1, ALDH3B1, ALDH9A1, ALDOA, ALDOB, ALPL, AMBP, AMY1A, AMY1B, AMY1C, AMY2A, ANK1, ANKFY1, ANKRD13A, ANO6, ANO9, ANPEP, ANXA1, ANXA11, ANXA13, ANXA2, ANXA3, ANXA4, ANXA5, ANXA6, ANXA7, AP1B1, AP2A1, AP2A2, AP2B1, AP2M1, AP3D1, APCS, APEH, APMAP, APOA1, APOC3, APOD, APOE, APOH, APOL1, APPL2, AQP1, AQP2, ARCN1, ARF1
3. ARF3, ARF4, ARF6, ARG1, ARHGAP1, ARHGDIA, ARHGEF10L, ARL1, ARL3, ARL6IP5, ARL8B, ARPC1A, ARPC1B, ARPC2, ARPC3, ARPC4, ARPC5, ART4, ASAH1, ASNS, ASPH, ATIC, ATL3, ATP1A1, ATP1B1, ATP1B3, ATP2A2, ATP2B1, ATP2B4, ATP5F1A, ATP5F1B, ATP5MF, ATP6AP1, ATP6V0A1, ATP6V0D1, ATP6V1A, ATP6V1B1, ATP6V1B2, ATP6V1C1, ATP6V1E1, ATP6V1H, ATP7A, AZGP1, AZU1, B2M, B3GNT2, B4GALT1, B4GAT1, BAIAP2, BANF1
4. BASP1, BBOX1, BCAM, BCAN, BCAT1, BDH2, BHMT, BLMH, BLVRA, BLVRB, BPGM, BROX, BSG, BST1, BTN2A1, BZW1, C1QB, C1QC, C1R, C1S, C1orf198, C3, C4A, C4B, C4BPA, C8B, C9, CA1, CA2, CA3, CAB39, CACNA2D1, CALB1, CALD1, CALHM5, CALM1, CALM2, CALM3, CALR, CALU, CAMK2D, CAMP, CAND1, CANX, CAP1, CAP2, CAPG, CAPN1, CAPN2, CAPN5
5. CAPN7, CAPNS1, CAPZA1, CAPZA2, CAPZB, CARM1, CASK, CASP14, CAT, CAV1, CAV2, CAVIN1, CBR1, CBX2, CC2D1A, CCM2, CCNY, CCS, CCT2, CCT3, CCT4, CCT5, CCT6A, CCT7, CCT8, CD109, CD14, CD151, CD274, CD276, CD2AP, CD44, CD55, CD58, CD59, CD5L, CD63, CD81, CD82, CD9, CD99, CDC42, CDH11, CDH13, CDH2, CEP290, CETP, CFL1, CFL2, CHMP1B
6. CHMP2A, CHMP2B, CHMP4B, CHMP5, CHMP6, CHP1, CKAP4, CKB, CLCF1, CLDN11, CLDND1, CLIC1, CLIC4, CLTA, CLTC, CLU, CMBL, CMPK1, CNDP2, CNN2, CNP, CNRIP1, COL15A1, COL1A1, COL6A1, COL6A3, COMT, COPA, COPB1, COPB2, COPG1, COPS3, COPS4, CORO1C, COTL1, CP, CPNE1, CPNE3, CPNE8, CPVL, CRIP2, CRYAB, CS, CSE1L, CSNK2A2, CSPG4, CSRP1, CSRP2, CST3, CSTB
7. CTNNA1, CTNNA2, CTNNB1, CTNND1, CTPS1, CTSA, CTSD, CUBN, CUL3, CUTA, CYB561, CYB5R1, CYB5R3, CYBRD1, CYFIP1, CYRIB, CYSTM1, DAAM1, DAB2, DACT1, DAG1, DARS1, DBI, DBN1, DCBLD2, DCD, DCTN1, DCTN2, DCXR, DDAH2, DDI2, DDOST, DDX1, DDX17, DDX3X, DERA, DES, DHX9, DIAPH1, DKK4, DLG1, DMTN, DNAJA1, DNAJA2, DNAJB2, DNAJB4, DNAJC5, DNASE1, DNASE1L1, DNM1L
8. DNM2, DNPEP, DOCK10, DPEP1, DPP4, DPP7, DPYSL2, DSC1, DSG1, DSP, DSTN, DYNC1H1, DYNC1I2, DYSF, ECE1, EEF1A1, EEF1B2, EEF1G, EEF2, EGF, EGFR, EHBP1L1, EHD1, EHD2, EHD4, EIF1, EIF2S1, EIF2S3, EIF3A, EIF3C, EIF3H, EIF3I, EIF3M, EIF4A1, EIF4G1, EIF5, EIF5A, EIF6, ELOC, ENAH, ENG, ENO1, ENO2, ENPEP, ENPP1, EPB41, EPB41L2, EPB41L3, EPHA2, EPHB2
9. EPHB3, EPRS1, ERBIN, ERCC6, ERGIC1, ERMAP, ERP29, ERP44, ESD, ESYT1, EVA1A, EVA1B, EZR, F11R, F3, F5, FABP5, FAH, FAM234A, FAP, FARP1, FAS, FASN, FAT1, FBP1, FBXO7, FCGBP, FCN2, FCN3, FERMT2, FERMT3, FGA, FGB, FGG, FHL2, FIGNL1, FKBP10, FLG2, FLNA, FLNB, FLNC, FLOT1, FLOT2, FMNL1, FMNL2, FMNL3, FN1, FN3K, FRK, FSCN1
10. FTL, FUCA1, G3BP1, G6PD, GALNS, GANAB, GAPDH, GARS1, GART, GBE1, GCLC, GCN1, GDI1, GDI2, GFPT1, GFUS, GGCT, GGT1, GGT5, GIPC1, GJA1, GLB1, GLIPR1, GLIPR2, GLO1, GLRX, GLRX3, GLS, GM2A, GMPR, GNA11, GNA13, GNAI1, GNAI2, GNAI3, GNAQ, GNAS, GNB1, GNB2, GNB4, GNG12, GNG5, GOLGA3, GOT1, GPC1, GPC6, GPD1, GPI, GPRC5B, GPRC5C
11. GRHPR, GSN, GSPT1, GSR, GSS, GSTA1, GSTA2, GSTM3, GSTO1, GSTP1, GYG1, GYPA, GYPC, GYS1, H1-2, H1-5, H2AC1, H2AC18, H2AC4, H2BC3, H3-3A, H3-4, H3C11, H4C4, HAGH, HAS1, HBA2, HBB, HBD, HBE1, HBG1, HBG2, HEBP1, HEG1, HINT1, HK1, HLA-A, HMBS, HNRNPA1, HNRNPA2B1, HNRNPAB, HNRNPD, HNRNPDL, HNRNPH1, HNRNPK, HNRNPR, HNRNPU, HP, HPCAL1, HPGD
12. HPR, HPRT1, HPX, HRAS, HRNR, HSP90AA1, HSP90AB1, HSP90B1, HSPA1A, HSPA1B, HSPA1L, HSPA2, HSPA4, HSPA5, HSPA8, HSPA9, HSPB1, HSPB6, HSPBP1, HSPD1, HSPE1, HSPG2, HUWE1, HYCC1, HYOU1, IARS1, ICAM1, ICAM4, IDH1, IDH2, IGFBP7, IGSF8, ILF3, ILK, IMPDH2, IPO5, IPO7, IQGAP1, IST1, ITCH, ITGA1, ITGA11, ITGA2, ITGA2B, ITGA3, ITGA4, ITGA5, ITGA6, ITGA7, ITGAV
13. ITGB1, ITGB3, ITGB5, ITIH4, JCHAIN, KANK2, KARS1, KAT6A, KEL, KHDRBS1, KIF12, KIF5B, KLC1, KLK3, KLKB1, KNG1, KPNA4, KPNB1, KPRP, LAMP1, LAMP2, LAMTOR3, LAMTOR4, LANCL1, LAP3, LARS1, LBP, LCN1, LCP1, LDHA, LDHB, LGALS1, LGALS3, LGALS3BP, LGALS9, LIN7C, LMAN1, LMAN2, LMNA, LMO7, LNPEP, LPAR1, LRG1, LRP1, LRP2, LRRC17, LRRC32, LRRC57, LRRC59, LTA4H
14. LXN, LYZ, MACROH2A1, MAGED2, MAL2, MAN1A1, MAP1B, MAP4K4, MAPK1, MARCKS, MARCKSL1, MARS1, MASP2, MB, MCAM, MDH1, MDH2, MFGE8, MGAM, MICAL1, MIF, MITD1, MME, MMP14, MMRN2, MOB1B, MOXD1, MPO, MPP1, MPZL1, MRC2, MRGPRF, MSN, MTAP, MTHFD1, MUC1, MUC16, MVB12A, MVP, MXRA8, MYADM, MYBPC3, MYH10, MYH11, MYH9, MYL12A, MYL6, MYL9, MYO1B, MYO1C
15. MYO1D, MYO1E, MYOF, NAGK, NAGLU, NANS, NAP1L1, NAP1L4, NAPA, NAPG, NAPSA, NARS1, NCAM1, NCKAP1, NCSTN, NDRG1, NECTIN2, NEFH, NEFM, NEK7, NES, NGFR, NIBAN1, NIBAN2, NIF3L1, NME1, NME2, NNMT, NNT, NOTCH2, NPEPPS, NPM1, NPTN, NQO1, NRAS, NRP1, NSFL1C, NT5E, NUDCD2, NUTF2, OGDH, OLA1, OLFM4, ORM1, ORM2, OTUB1, OXSR1, P4HA1, P4HA2, P4HB
16. PA2G4, PABPC1, PACSIN2, PAFAH1B1, PAFAH1B2, PAFAH1B3, PAICS, PALLD, PARK7, PARVA, PBXIP1, PCBP1, PCBP2, PCDHGB1, PCMT1, PDCD10, PDCD6, PDCD6IP, PDGFRB, PDIA3, PDIA4, PDIA6, PDLIM5, PDLIM7, PDZK1, PDZK1IP1, PEA15, PEBP1, PEF1, PEPD, PFKL, PFKM, PFKP, PFN1, PFN2, PGAM1, PGD, PGK1, PGK2, PGLS, PGLYRP1, PGM1, PGM3, PGRMC1, PGRMC2, PHB2, PHGDH, PI4K2A, PI4KA, PICALM
17. PIGR, PIP, PIP4K2A, PKLR, PKM, PKP1, PLAUR, PLEC, PLG, PLIN3, PLOD1, PLOD2, PLOD3, PLPBP, PLS1, PLS3, PLSCR1, PLSCR3, PLSCR4, PLTP, PLXNA1, PLXNA4, PLXNB2, PLXND1, PNP, PODXL, PON1, PPA1, PPIA, PPIB, PPP1CA, PPP1R12A, PPP1R7, PPP2CB, PPP2R1A, PRAG1, PRDX1, PRDX2, PRDX4, PRDX5, PRDX6, PRKACA, PRKAR1A, PRKCA, PRKDC, PRNP, PROCR, PROM1, PROM2, PROS1
18. PROZ, PRPS1, PRRC2B, PRSS8, PSAP, PSAT1, PSD3, PSMA1, PSMA2, PSMA3, PSMA4, PSMA5, PSMA6, PSMA7, PSMB1, PSMB2, PSMB3, PSMB4, PSMB5, PSMB6, PSMB7, PSMC1, PSMC2, PSMC3, PSMC4, PSMC5, PSMC6, PSMD1, PSMD11, PSMD12, PSMD13, PSMD14, PSMD2, PSMD3, PSMD5, PSMD6, PSMD9, PSME1, PSME2, PTGES3, PTGFRN, PTK7, PTPA, PTPRG, PTPRK, PURA, PURB, PVR, PYCR3, PYGB
19. PYGL, QARS1, QDPR, QSOX1, RAB10, RAB11A, RAB11B, RAB13, RAB14, RAB1A, RAB1B, RAB21, RAB23, RAB2A, RAB35, RAB3A, RAB3B, RAB4A, RAB5A, RAB5B, RAB5C, RAB6A, RAB6B, RAB7A, RAB8A, RAB8B, RAC1, RAC2, RACK1, RAD23A, RAD23B, RALA, RALB, RAMP2, RAN, RAP1A, RAP1B, RAP1GDS1, RAP2B, RARS1, RBBP4, RBP5, RCN1, RDX, RECK, RFTN1, RHAG, RHCE, RHOA, RHOC
20. RHOG, RNASE2, RNF123, RNH1, RNPEP, ROCK1, RP2, RPIA, RPL10, RPL10A, RPL11, RPL12, RPL13, RPL13A, RPL14, RPL15, RPL17, RPL18, RPL18A, RPL19, RPL21, RPL22, RPL23, RPL24, RPL27, RPL27A, RPL28, RPL3, RPL30, RPL31, RPL32, RPL35A, RPL36, RPL4, RPL5, RPL6, RPL7, RPL7A, RPL8, RPL9P8, RPLP0, RPLP1, RPLP2, RPN1, RPN2, RPS10, RPS11, RPS12, RPS13, RPS14
21. RPS15, RPS15A, RPS16, RPS17, RPS18, RPS19, RPS2, RPS20, RPS23, RPS24, RPS27L, RPS28, RPS3, RPS3A, RPS4X, RPS5, RPS6, RPS7, RPS8, RPS9, RPSA, RRAS, RRAS2, RSU1, RTCA, RTCB, RTN4, RUVBL1, RUVBL2, S100A10, S100A11, S100A13, S100A16, S100A4, S100A6, S100A7, S100A8, S100A9, SAA4, SALL2, SAR1A, SARS1, SCARB2, SCPEP1, SCRIB, SCRN1, SCUBE3, SDC2, SDCBP, SEC14L4
22. SEC23A, SEC31A, SELENBP1, SEMA7A, SEMG1, SEMG2, SEPTIN11, SEPTIN2, SEPTIN7, SEPTIN9, SERPINA1, SERPINA3, SERPINA4, SERPINA5, SERPINA7, SERPINB1, SERPINB12, SERPINB3, SERPINC1, SERPIND1, SERPING1, SERPINH1, SFPQ, SGCD, SH3BGRL3, SH3GL1, SHMT2, SHROOM3, SLC12A1, SLC12A3, SLC14A1, SLC16A1, SLC16A3, SLC1A4, SLC1A5, SLC22A2, SLC23A1, SLC25A4, SLC25A6, SLC29A1, SLC2A1, SLC2A14, SLC36A2, SLC3A2, SLC40A1, SLC43A2, SLC44A1, SLC44A2, SLC4A1, SLC4A4
23. SLC4A7, SLC6A6, SLC7A1, SLC7A5, SMIM24, SNAP23, SNAP91, SNCA, SND1, SNRPD1, SNTB1, SOD1, SORD, SPTA1, SPTAN1, SPTB, SPTBN1, SRC, SRGAP2, SRGN, SRI, SRR, SSB, SSR4, ST13, STAT1, STEAP3, STIP1, STK26, STOM, STRAP, STX4, STX7, STXBP2, STXBP3, SURF4, SVIP, SYNCRIP, SYNE1, SYNGR2, TAGLN, TAGLN2, TALDO1, TANGO2, TAOK1, TARS1, TBC1D24, TCP1, TENM3, TENM4
24. TF, TFG, TFRC, TGFB1I1, TGM2, TGM3, TGM4, THAP4, THBS1, THY1, TICAM1, TJP1, TKFC, TKT, TLN1, TLN2, TMED10, TMED2, TMED9, TMEM44, TMOD1, TMOD3, TMPRSS2, TMSB4X, TMT1A, TNFAIP2, TNPO1, TNS1, TOLLIP, TPBG, TPI1, TPM1, TPM4, TPP1, TPP2, TPR, TPT1, TRHDE, TRIM25, TRIM28, TRIM72, TRIO, TRIP10, TSG101, TSPAN1, TSPAN14, TSPAN4, TSPAN6, TSPAN9, TTLL7
25. TTN, TTR, TUBA1A, TUBA1B, TUBB, TUBB2A, TUBB3, TUBB4A, TUBB4B, TUBB6, TWF1, TWF2, TXN, TXNDC5, TXNL1, TXNRD1, UAP1, UBA1, UBAC1, UBE2L3, UBE2N, UBE2V2, UBXN6, UCHL1, UEVLD, UGDH, UGGT1, UGP2, UMOD, UPF1, UPK1A, UPK2, USO1, USP14, USP5, USP9X, UTRN, VAMP2, VAMP3, VAMP8, VASN, VASP, VAT1, VBP1, VCL, VCP, VDAC1, VDAC2, VIM, VPS28
26. VPS35, VPS37B, VPS37D, VPS4A, VPS4B, VTA1, VWF, WARS1, WASF2, WASHC5, WDR1, XPNPEP2, XPNPEP3, XPO1, XPO7, XPOT, XRCC6, YARS1, YBX1, YBX3, YES1, YKT6, YOD1, YWHAB, YWHAE, YWHAG, YWHAH, YWHAQ, YWHAZ, ZBTB8OS, ZG16B, ZYX